Organism: Mycobacterium tuberculosis (strain ATCC 25618 / H37Rv)

Member: Glycogen synthase, gene Rv3032, UniProt P9WMY9, EC 2.4.1.11
  [(1->4)-alpha-D-glucosyl](n) + UDP-alpha-D-glucose = [(1->4)-alpha-D-glucosyl](n+1) + UDP + H(+) [RHEA:18549] PMID:17640872
  Function: Glucosyltransferase that uses UDP-glucose as the sugar donor to elongate alpha-(1->4)-glucans. Is involved in the biosynthesis of both 6-O-methylglucosyl lipopolysaccharides (MGLP) and glycogen. May also use ADP-glucose as substrate.
  Evidence for the pathway: experimental (PMID:18808383)
Member: 1,4-alpha-glucan branching enzyme GlgB, gene glgB (Rv1326c), UniProt P9WN45, EC 2.4.1.18
  Transfers a segment of a (1->4)-alpha-D-glucan chain to a primary hydroxy group in a similar glucan chain. PMID:17005418, PMID:20444687
  Regulation: Is inhibited by divalent cations such as Zn(2+) and Cu(2+), but not by Mg(2+), Mn(2+) and Ca(2+). Is not inhibited by several known inhibitors of the GH13 family such as ADP, ADP glucose, tunicamycin, castenospermine, nojirimycin, or acarbose.
  Evidence for the pathway: experimental (PMID:18808383)
Member: Glucose-1-phosphate adenylyltransferase, gene glgC (Rv1213), UniProt P9WN43, EC 2.7.7.27
  alpha-D-glucose 1-phosphate + ATP + H(+) = ADP-alpha-D-glucose + diphosphate [RHEA:12120]
  Evidence for the pathway: experimental (PMID:18808383, PMID:27513637)
Member: Alpha-1,4-glucan:maltose-1-phosphate maltosyltransferase, gene glgE (Rv1327c), UniProt P9WQ17, EC 2.4.99.16
  alpha-maltose 1-phosphate + [(1->4)-alpha-D-glucosyl](n) = [(1->4)-alpha-D-glucosyl](n+2) + phosphate [RHEA:42692] PMID:20305657
Member: Alpha-maltose-1-phosphate synthase, gene glgM (Rv1212c), UniProt P9WMZ1, EC 2.4.1.342
  ADP-alpha-D-glucose + alpha-D-glucose 1-phosphate = alpha-maltose 1-phosphate + ADP + H(+) [RHEA:50692] PMID:27513637
  Regulation: Inhibited at high G1P concentrations.
  Function: Involved in the biosynthesis of the maltose-1-phosphate (M1P) building block required for alpha-glucan production by the key enzyme GlgE (PubMed:18808383, PubMed:27513637). Catalyzes the formation of an alpha-1,4 linkage between glucose from ADP-glucose and glucose 1-phosphate (G1P) to yield maltose-1-phosphate (M1P) (PubMed:27513637). Also able to catalyze the elongation of the non-reducing ends of glycogen, maltodextrin and maltoheptaose using ADP-glucose as sugar donor, however the rate of the reaction appears to be too low to be physiologically relevant (PubMed:27513637). GlgM is also able to use UDP-glucose as sugar donor with G1P, however, it is less efficient than with ADP-glucose (PubMed:27513637). UDP-glucose is not used as sugar donor when glycogen is used as acceptor (PubMed:27513637).
  Evidence for the pathway: experimental (PMID:18808383, PMID:27513637)
Member: Maltokinase, gene mak (Rv0127), UniProt O07177, EC 2.7.1.175
  D-maltose + ATP = alpha-maltose 1-phosphate + ADP + H(+) [RHEA:31915]
  Function: Catalyzes the ATP-dependent phosphorylation of maltose to maltose 1-phosphate (By similarity). Is involved in a branched alpha-glucan biosynthetic pathway from trehalose, together with TreS, GlgE and GlgB.
Member: Trehalose synthase/amylase TreS, gene treS (Rv0126), UniProt P9WQ19, EC 3.2.1.1, 5.4.99.16
  D-maltose = alpha,alpha-trehalose [RHEA:15145] PMID:18505459
  Endohydrolysis of (1->4)-alpha-D-glucosidic linkages in polysaccharides containing three or more (1->4)-alpha-linked D-glucose units. PMID:18505459
  Evidence for the pathway: experimental (PMID:27513637)

Pathway: glycogen biosynthesis (glycan biosynthesis) in Mycobacterium tuberculosis (strain ATCC 25618 / H37Rv).
